# stearoyl-CoA hydrolase
KEGG reaction R08174

## Equation
Stearoyl-CoA + H2O <=> CoA + Octadecanoic acid

## Compounds
* H2O (C00001, H2O)
* CoA (C00010, C21H36N7O16P3S)
* Stearoyl-CoA (C00412, C39H70N7O17P3S)
* Octadecanoic acid (C01530, C18H36O2)

## Substrate-product pairs
* CoA / Stearoyl-CoA (RC00004)
* Stearoyl-CoA / Octadecanoic acid (RC00014)

## Pathways
* Biosynthesis of unsaturated fatty acids (map01040)

## Enzymes
* palmitoyl-CoA hydrolase (EC 3.1.2.2)

## Orthologs
* acyl-coenzyme A thioesterase 1/2/4 (ACOT1_2_4, K01068): human ACOT2, ACOT7, ACOT4, ACOT1; budding yeast TES1; Arabidopsis AT1G01710, AT4G00520
* acyl-coenzyme A thioesterase 7 (ACOT7, K17360): human ACOT7

## Cross-references
* RHEA: 30142
